Organism: Saccharomyces cerevisiae S288C
Source: Gene Ontology annotations (SGD)

Targets (2):
- CKA1 (S000001297), casein kinase 2 catalytic subunit CKA1: target of protein kinase regulator activity, direct assay, PMID 8135547
- CKA2 (S000005587), casein kinase 2 catalytic subunit CKA2: target of protein kinase regulator activity, direct assay, PMID 8135547

Protein: CKB1
Regulator gene: S000002987, casein kinase 2 regulatory subunit CKB1
